Kinetic measurements of one enzymatic reaction
Cupriavidus metallidurans: isobutyryl-CoA mutase (EC 5.4.99.13), icmF (Q1LRY0). Source: Engineered and Native Coenzyme B12-dependent Isovaleryl-CoA/Pivalyl-CoA Mutase (PMID 26134562).
  - forward direction; cofactor Coenzyme B12; rate law Michaelis-Menten; recombinant; pH 7.5, 37 °C; Km(2-Methylpropanoyl-CoA) 0.0011 ± 0.0003 M, concentration(unknown compound) 5e-07 to 2e-05 M, kcat 48.33 ± 6.667 s^-1, concentration(2-Methylpropanoyl-CoA) 0.0001 to 0.005 M, concentration(Coenzyme B12) 0.0001 M, kcat/Km(2-Methylpropanoyl-CoA) 4.333e+04 M^-1 s^-1
  - forward direction; cofactor Coenzyme B12

Reaction: 2-Methylpropanoyl-CoA <-> Butanoyl-CoA (SABIO-RK)
KEGG Reaction: R01181
MetaNetX Reaction: MNXR145279
Rhea Reaction: 13142 13141 13144 13143
MetaCyc Reaction: ISOBUTYRYL-COA-MUTASE-RXN